# Pseudopaline
KEGG compound C23175
Also called: (2R)-2-{[(1S)-1-Carboxylato-3-{[(1S)-1-carboxylato-2-(1H-imidazol-4-yl)ethyl]amino}propyl]amino}pentanedioate

Properties:
* Formula: C15H22N4O8
* Exact mass: 386.1438
* Mol weight: 386.36

Reactions:
* Pseudopaline + NADP+ + H2O <=> N-[(3S)-3-Amino-3-carboxypropyl]-L-histidine + 2-Oxoglutarate + NADPH + H+ (R13703)
* Pseudopaline + NAD+ + H2O <=> N-[(3S)-3-Amino-3-carboxypropyl]-L-histidine + 2-Oxoglutarate + NADH + H+ (R13704, EC 1.5.1.58)

Pathways:
* D-Amino acid metabolism (map00470)

Cross-references:
* PubChem: 528799025
